enabled by MAY24 Scer
Organism: Saccharomyces cerevisiae S288C
Type: Gene Ontology causal activity model
Gene products: MAY24, TAT2

Activities:
1. activity of MAY24 [no data found: GO_REF:0000015]
   occurs in: endoplasmic reticulum membrane [PMID 31797992]
   part of: cellular response to hydrostatic pressure [PMID 31797992]
2. activity of MAY24 [direct assay: PMID 40601413]
   occurs in: cortical endoplasmic reticulum [PMID 40601413]
   part of: protein localization to plasma membrane raft (part of cellular response to hydrostatic pressure; input TAT2) [PMID 40601413]
3. activity of TAT2 [direct assay: PMID 40601413]
   occurs in: plasma membrane raft [PMID 40601413]